MNXR202906: reaction in the MetaNetX namespace

Reaction: D-glucose + 3''-dehydropuerarin = 3-dehydro-D-glucose + puerarin
Mass and charge balanced.
Compounds:
- D-glucose (MNXM1364061; chebi:4167), C6H12O6, charge 0, SMILES OC[C@H]1OC(O)[C@H](O)[C@@H](O)[C@@H]1O
- 3''-dehydropuerarin (MNXM1410586; chebi:229571), C21H17O9, charge -1, SMILES O=C1C(C2=CC=C(O)C=C2)=COC2=C([C@@H]3O[C@H](CO)[C@@H](O)C(=O)[C@H]3O)C([O-])=CC=C12
- 3-dehydro-D-glucose (MNXM36393; chebi:55402), C6H10O6, charge 0, SMILES O=C1[C@@H](O)C(O)O[C@H](CO)[C@H]1O
- puerarin (MNXM79688; chebi:229573), C21H19O9, charge -1, SMILES O=C1C(C2=CC=C(O)C=C2)=COC2=C([C@@H]3O[C@H](CO)[C@@H](O)[C@H](O)[C@H]3O)C([O-])=CC=C12
EC numbers: 1.1.98

The same reaction in each source database:
- MetaCyc RXN-23265: puerarin + 3-dehydro-D-glucopyranose => 3''-dehydropuerarin + D-glucopyranose
- Rhea 78831: puerarin + 3-dehydro-D-glucose = 3''-dehydropuerarin + D-glucose
